Bioinformatics Analysis of Choriocarcinoma-Related MicroRNA-Transcription Factor-Target Gene Regulatory Networks and Validation of Key miRNAs
Bioinformatics Analysis of Choriocarcinoma-Related MicroRNA-Transcription Factor-Target Gene Regulatory Networks and Validation of Key miRNAs. Xiaotong Peng, et al. Onco Targets Ther. 2021;14:3903-3919. PMC8254590, F2

GO terms and KEGG pathway analysis of candidate DEGs in choriocarcinoma. (A) BP-associated category; (B) CC-associated category; (C) MF-associated category; (D) KEGG pathways.
